MNXR94817: 2OMPH 5tm

Reaction: 2-Octaprenyl-6-methoxyphenol (5 repeating units) (MNXM4300) [side 1] = 2-Octaprenyl-6-methoxyphenol (5 repeating units) (MNXM4300) [side 2]
Mass and charge balanced. Transport between compartments.

The same reaction in each source database:
- BiGG 2OMPH_5tm (2OMPH 5tm): 2-Octaprenyl-6-methoxyphenol (5 repeating units) [mitochondrion] = 2-Octaprenyl-6-methoxyphenol (5 repeating units) [cytosol]
- BiGG 2OMPH_5tn (2OMPH 5tn): 2-Octaprenyl-6-methoxyphenol (5 repeating units) [nucleus] = 2-Octaprenyl-6-methoxyphenol (5 repeating units) [cytosol]
- ModelSEED rxn09804 (2-Octaprenyl-6-methoxyprenol mitochondrial transport; 2-Octaprenyl-6-methoxyprenol transport; 2OMPH_5tm): 2-Octaprenyl-6-methoxyphenol (5 repeating units) [inside] = 2-Octaprenyl-6-methoxyphenol (5 repeating units) [outside]
- ModelSEED rxn09829 (2-Octaprenyl-6-methoxyprenol nuclear transport; 2-Octaprenyl-6-methoxyprenol transport; 2OMPH_5tn): 2-Octaprenyl-6-methoxyphenol (5 repeating units) [inside] = 2-Octaprenyl-6-methoxyphenol (5 repeating units) [outside]
